Reaction: malonyl-CoA (MNXM1106093) + Bisdemalonylsalvianin (MNXM1371429) = Monodemalonylsalvianin (MNXM1371540) + CoA (MNXM727276)
Mass and charge balanced.
Compounds:
- malonyl-CoA (MNXM1106093; chebi:57384), C24H33N7O19P3S, charge -5, SMILES CC(C)(COP(=O)([O-])OP(=O)([O-])OC[C@H]1O[C@@H](N2C=NC3=C2N=CN=C3N)[C@H](O)[C@@H]1OP(=O)([O-])[O-])[C@@H](O)C(=O)NCCC(=O)NCCSC(=O)CC(=O)[O-]
- Bisdemalonylsalvianin (MNXM1371429; seedM:cpd09271), C36H36O18, charge 0, SMILES O=C1C=C2OC(C3=CC=C(O)C=C3)=C(O[C@@H]3O[C@H](COC(=O)/C=C/C4=CC=C(O)C(O)=C4)[C@@H](O)[C@H](O)[C@H]3O)C=C2C(O[C@@H]2O[C@H](CO)[C@@H](O)[C@H](O)[C@H]2O)=C1
- Monodemalonylsalvianin (MNXM1371540; seedM:cpd09272), C39H37O21, charge -1, SMILES O=C1C=C2OC(C3=CC=C(O)C=C3)=C(O[C@@H]3O[C@H](COC(=O)/C=C/C4=CC=C(O)C(O)=C4)[C@@H](O)[C@H](O)[C@H]3O)C=C2C(O[C@@H]2O[C@H](COC(=O)CC(=O)[O-])[C@@H](O)[C@H](O)[C@H]2O)=C1
- CoA (MNXM727276; chebi:57287), C21H32N7O16P3S, charge -4, SMILES CC(C)(COP(=O)([O-])OP(=O)([O-])OC[C@H]1O[C@@H](N2C=NC3=C2N=CN=C3N)[C@H](O)[C@@H]1OP(=O)([O-])[O-])[C@@H](O)C(=O)NCCC(=O)NCCS

The same reaction in each source database:
- ModelSEED: Malonyl-CoA + Bisdemalonylsalvianin = CoA + Monodemalonylsalvianin

Names: malonyl-CoA:pelargonidin-3-O-(6-caffeoyl-beta-D-glucoside)-5-O-beta-D-glucoside 6'''-O-malonyltransferase; D-glucoside 6'''-O-malonyltransferase; R06799; anthocyanin 5-O-glucoside 6'''-O-malonyltransferase; malonyl-CoA:pelargonidin-3-O-(6-caffeoyl-beta-D-glucoside)-5-O-beta-
EC numbers: 2.3.1.172 (anthocyanin 5-O-glucoside 6'''-O-malonyltransferase)
Source identifiers: ModelSEED rxn04614
MetaNetX MNXR195978
